MNXR157173: Exchange of TrpGlyLeu

Reaction: Tryptophanyl-Glycyl-Leucine (MNXM744934) [side 1] = Tryptophanyl-Glycyl-Leucine (MNXM744934) [side 2]
Mass and charge balanced. Transport between compartments.

The same reaction in each source database:
- BiGG EX_trpglyleu_e (Exchange of TrpGlyLeu): Tryptophanyl-Glycyl-Leucine [model boundary] = Tryptophanyl-Glycyl-Leucine [extracellular]
